sclerotiorin, isochromophilone I biosynthetic gene cluster from Penicillium Sclerotiorum SNB-CN111 (MIBiG BGC0003018)

Organism: Penicillium Sclerotiorum SNB-CN111 (NCBI taxon 69788)
Biosynthetic class: PKS, Type I
Locus: CAJVRJ010000005.1, positions 1315000-1363000. Evidence linking the locus to the compound: Correlation of genomic and metabolomic data [doi:10.1038/s41598-022-22256-3]
Annotation: completeness unknown, quality high, entry retired (validation failed).

Compounds
sclerotiorin: class Polycyclic polyketide; SMILES CC[C@H](C)/C=C(\C)/C=C/C1=CC2=C(C(=O)[C@](C(=O)C2=CO1)(C)OC(=O)C)Cl; structure evidence: MS/MS [doi:10.1038/s41598-022-22256-3]
isochromophilone I: class Polycyclic polyketide; SMILES CC[C@H](C)/C=C(\C)/C=C/C1=CC2=C(C(=O)[C@]3([C@@H](C2=CO1)[C@@H](C(=O)O3)C(=O)C)C)Cl; structure evidence: MS/MS [doi:10.1038/s41598-022-22256-3]

References: doi:10.1038/s41598-022-22256-3